Automatic matches of the figure's words to Homo sapiens gene names (unchecked): HT, FES, BDNF

Caption: The effect of rotenone on regulating the Nrf2 signaling pathway and induction of Parkinson’s disease was proposed. Rotenone/ROS induces mitochondrial damage and change in mitochondrial proteins (PINK1/Parkin (PARK 2). A-synuclein aggregation and apoptosis are the main prognoses for the onset of Parkinson's disease
Paper: A Mechanistic Review on Protective Effects of Mangosteen and its Xanthones Against Hazardous Materials and Toxins. Roghayeh Yahyazadeh, et al. Curr Neuropharmacol. 2024 Mar 14;22(12). PMC11333789, F6
Pathway figure: Effect of rotenone on regulating the Nrf2 signaling pathway and induction of Parkinson’s disease was proposed
